Melanin biosynthesis in Homo sapiens (Human)

Class: Pigment biosynthesis

Member: L-dopachrome tautomerase, gene DCT, UniProt P40126, EC 5.3.3.12
  L-dopachrome = 5,6-dihydroxyindole-2-carboxylate [RHEA:13041]
  Cofactors: Zn(2+)
  Location: Melanosome membrane; Single-pass type I membrane protein. Melanosome
  Evidence for the pathway: experimental (PMID:33100333)
Member: 5,6-dihydroxyindole-2-carboxylic acid oxidase, gene TYRP1, UniProt P17643, EC 1.14.18.-
  2 5,6-dihydroxyindole-2-carboxylate + O2 => 2 indole-5,6-quinone-2-carboxylate + 2 H2O [RHEA:68388] PMID:28661582
  Cofactors: Cu(2+), Zn(2+)
  Regulation: The activity depends critically on the nature of the bound metal ion. Catalyzes the oxidation of 5,6-dihydroxyindole-2-carboxylic acid (DHICA) in the presence of bound Cu(2+) ions, but lacks activity in the presence of bound Zn(2+) ions.
  Location: Melanosome membrane; Single-pass type I membrane protein
  Function: Plays a role in melanin biosynthesis (PubMed:16704458, PubMed:22556244, PubMed:23504663). Catalyzes the oxidation of 5,6-dihydroxyindole-2-carboxylic acid (DHICA) into indole-5,6-quinone-2-carboxylic acid in the presence of bound Cu(2+) ions, but not in the presence of Zn(2+) (PubMed:28661582). May regulate or influence the type of melanin synthesized (PubMed:16704458, PubMed:22556244). Also to a lower extent, capable of hydroxylating tyrosine and producing melanin (By similarity).
  Evidence for the pathway: experimental (PMID:16704458, PMID:22556244, PMID:23504663)
